Gylcogen metabolism in astrocytes
Glycogen metabolism and the homeostatic regulation of sleep. Jean-Marie Petit, et al. Metab Brain Dis. 2015;30(1):263-279. PMC4544655, F1

Gylcogen metabolism in astrocytes. a Schematic representation of glucose metabolism. Glucose enters cells trough glucose transporters (GLUT) and is phosphorylated by hexokinase (HK) to produce glucose-6-phosphate. Glucose 6-phosphate can be processed into different metabolic pathways. It can be metabolized through the pentose phosphate pathway (PPP) or through glycolysis giving rise to pyruvate production. Pyruvate can enter mitochodria where it is metabolized through the Krebs cycle and oxidative phosphorylation. Alternatively, pyruvate can be reduced to lactate by lactate dehydrogenase (LDH) and be released in the extracellular space through monocarboxylate transporters (MCT). Glucose-6-phosphate can also be used to store glucosyl units as glycogen. As a first step glucose-6-phosphate is converted to UDP-glucose through the action of phosphoglucomutase (PGM) and UDP-glucose pyrophosphorylase (UDPGP). UDP-glucose is then incorporated into glycogen by glycogen synthase (GS). Protein targeting to glycogen (PTG) is a specific glycogen-binding G-subunit, which is responsible for the targeting of protein phosphatase 1 to glycogen. Through this action, PTG promotes GS dephosphorylation and activation therefore favouring glycogen synthesis. In case of energy needs, glycogen can be broken down by glycogen phosphorylase (GP) to produce glucose-1-phosphate that is converted back to glucose-6-phosphate through the action of PGM. Adapted from (Allaman ) with permission. b Differential modulation of glycogen metabolism in cultured astrocytes by noradrenaline (NA). Activation of cAMP-dependent intracellular signalling by NA results in a short term (seconds to minutes, in green) glycogenolysis and in a delayed (hours, in red) glycogen resynthesis. This long-term response requires induction of gene expression and is accompanied by stimulation of mRNA expression of protein targeting to glycogen (PTG), a member of the glycogen-targeting subunits of protein phosphatase 1, and by the activation of glycogen synthase (see text for details). Adapted from (Magistretti ) with permission
